Subunit: IMMP1L
Organism: Homo sapiens

Complexes listed under this subunit:
mitochondrial inner membrane peptidase complex: IMMP1L, IMMP2L [Compleat, ComplexPortal; PMID 14755292, 10821182, 32443488]